Caption: Both branches of the MVA pathway begin with acetyl-CoA (and acetoacetyl-CoA) and proceed through a series of enzymatic reactions involving 3-hydroxy-3-methylglutary-CoA Synthase (HMGS), 3-hydroxy-3-methylglutary-CoA Reductase (HMGR, the presumed early rate-limiting step), and mevalonate kinase (MVK) before branching. At the bifurcation, the canonical MVA pathway, highlighted by light blue arrows, guides MVAP (3) through an additional phosphorylation reaction followed by a phosphorylation-dependent decarboxylation carried out by phosphomevalonate kinase (PMK) and diphosphomevalonate decarboxylase (MDD), respectively. The alternative MVA pathway, highlighted with light brown arrows, hypothetically decarboxylates MVAP (3) prior to the phosphorylation reaction carried out by IPK but the former step has not been discovered until now (). The enzymes MVK, PMK, MDD, and IPK all consume ATP during catalysis. All enzymes are shown in green type. Statins serve as inhibitors of HMGR as highlighted.DOI: http://dx.doi.org/10.7554/eLife.00672.003
Paper: Discovery of a metabolic alternative to the classical mevalonate pathway. Nikki Dellas, et al. eLife. 2013;2:e00672. PMC3857490, F1
Pathway figure: The classical and alternative MVA pathways
